# SLC11A1
Type: protein
Organism: Homo sapiens
Identifier: P49279
Protein name: Natural resistance-associated macrophage protein 1

Curated causal relations that act on it:
1. IFNG (Interferon gamma) up-regulates SLC11A1 (indirect).
  Evidence (PMID 11909746; Homo sapiens, macrophage): Functional studies in Nramp1 transfected macrophages have demonstrated that the Nramp1 protein plays a vital role in early macrophage activation [10,29,30]. Nramp1 is constitutively expressed in macrophage cell lines of the myeloid lineage (isolated peritoneal, splenic, and liver resident macrophages), and can be induced by treatment of macrophages with IFN-γ, or IFN-γ plus lipopolysaccharide (LPS)
2. PAMPs (stimulus) up-regulates SLC11A1 (indirect).
  Evidence (PMID 11909746; Homo sapiens, macrophage): Functional studies in Nramp1 transfected macrophages have demonstrated that the Nramp1 protein plays a vital role in early macrophage activation [10,29,30]. Nramp1 is constitutively expressed in macrophage cell lines of the myeloid lineage (isolated peritoneal, splenic, and liver resident macrophages), and can be induced by treatment of macrophages with IFN-γ, or IFN-γ plus lipopolysaccharide (LPS)
3. SRC (Proto-oncogene tyrosine-protein kinase Src) up-regulates the activity of SLC11A1 by phosphorylation at Tyr15 (QRLSGSSyGSISSPT).
  Evidence (PMID 29723216; Homo sapiens): In this study, we provide evidence that SLC11A1 is phosphorylated by Src family kinases at tyrosine 15 present in a conserved tyrosine-based motif (YGSI) among all species.